Pathway: pyridoxal 5'-phosphate salvage
Organism: Salmonella paratyphi A (strain ATCC 9150 / SARB42)

Class: Cofactor metabolism

Sub-pathway: pyridoxal 5'-phosphate from pyridoxal
Step 1 of 1: Pyridoxine/pyridoxal/pyridoxamine kinase, gene pdxK (SPA0430), UniProt Q5PNC8, EC 2.7.1.35
  pyridoxal + ATP = pyridoxal 5'-phosphate + ADP + H(+) [RHEA:10224]
  pyridoxine + ATP = pyridoxine 5'-phosphate + ADP + H(+) [RHEA:25108]
  pyridoxamine + ATP = pyridoxamine 5'-phosphate + ADP + H(+) [RHEA:25104]
  Cofactors: Mg(2+)
  Function: B6-vitamer kinase involved in the salvage pathway of pyridoxal 5'-phosphate (PLP). Catalyzes the phosphorylation of pyridoxine (PN), pyridoxal (PL), and pyridoxamine (PM), forming their respective 5'-phosphorylated esters, i.e. PNP, PLP and PMP.
  Evidence for the pathway: by sequence model
Step 1 of 1: Pyridoxal kinase PdxY, gene pdxY (SPA1403), UniProt Q5PIK8, EC 2.7.1.35
  pyridoxal + ATP = pyridoxal 5'-phosphate + ADP + H(+) [RHEA:10224]
  Cofactors: Mg(2+)
  Evidence for the pathway: by sequence model

Sub-pathway: pyridoxamine 5'-phosphate from pyridoxamine
Step 1 of 1: Pyridoxine/pyridoxal/pyridoxamine kinase, gene pdxK (SPA0430), UniProt Q5PNC8, EC 2.7.1.35
  pyridoxal + ATP = pyridoxal 5'-phosphate + ADP + H(+) [RHEA:10224]
  pyridoxine + ATP = pyridoxine 5'-phosphate + ADP + H(+) [RHEA:25108]
  pyridoxamine + ATP = pyridoxamine 5'-phosphate + ADP + H(+) [RHEA:25104]
  Cofactors: Mg(2+)
  Evidence for the pathway: by sequence model

Sub-pathway: pyridoxal 5'-phosphate from pyridoxamine 5'-phosphate
Step 1 of 1: Pyridoxine/pyridoxamine 5'-phosphate oxidase, gene pdxH (SPA1405), UniProt Q5PIK6, EC 1.4.3.5
  pyridoxamine 5'-phosphate + O2 + H2O = pyridoxal 5'-phosphate + H2O2 + NH4(+) [RHEA:15817]
  pyridoxine 5'-phosphate + O2 = pyridoxal 5'-phosphate + H2O2 [RHEA:15149]
  Cofactors: FMN
  Evidence for the pathway: by sequence model

Sub-pathway: pyridoxine 5'-phosphate from pyridoxine
Step 1 of 1: Pyridoxine/pyridoxal/pyridoxamine kinase, gene pdxK (SPA0430), UniProt Q5PNC8, EC 2.7.1.35
  pyridoxal + ATP = pyridoxal 5'-phosphate + ADP + H(+) [RHEA:10224]
  pyridoxine + ATP = pyridoxine 5'-phosphate + ADP + H(+) [RHEA:25108]
  pyridoxamine + ATP = pyridoxamine 5'-phosphate + ADP + H(+) [RHEA:25104]
  Cofactors: Mg(2+)
  Function: B6-vitamer kinase involved in the salvage pathway of pyridoxal 5'-phosphate (PLP). Catalyzes the phosphorylation of pyridoxine (PN), pyridoxal (PL), and pyridoxamine (PM), forming their respective 5'-phosphorylated esters, i.e. PNP, PLP and PMP.
  Evidence for the pathway: by sequence model

Sub-pathway: pyridoxal 5'-phosphate from pyridoxine 5'-phosphate
Step 1 of 1: Pyridoxine/pyridoxamine 5'-phosphate oxidase, gene pdxH (SPA1405), UniProt Q5PIK6, EC 1.4.3.5
  pyridoxamine 5'-phosphate + O2 + H2O = pyridoxal 5'-phosphate + H2O2 + NH4(+) [RHEA:15817]
  pyridoxine 5'-phosphate + O2 = pyridoxal 5'-phosphate + H2O2 [RHEA:15149]
  Cofactors: FMN
  Function: Catalyzes the oxidation of either pyridoxine 5'-phosphate (PNP) or pyridoxamine 5'-phosphate (PMP) into pyridoxal 5'-phosphate (PLP).
  Evidence for the pathway: by sequence model
